mespbb (ZFIN:ZDB-GENE-110609-1)
Organism: Danio rerio
Type: Gene Ontology causal activity model

Annotated activities:
- mespbb acts causally upstream of or within somite rostral/caudal axis specification [genetic interaction: PMID 27385009]
- mespbb acts causally upstream of or within blood vessel endothelial cell fate specification [mutant phenotype: PMID 27554166]
- mespbb acts causally upstream of or within determination of heart left/right asymmetry [genetic interaction: PMID 27554166]
- mespbb acts causally upstream of or within somite specification [genetic interaction: PMID 27385009]
- mespbb acts causally upstream of or within regulation of skeletal muscle tissue development [genetic interaction: PMID 25725067]